(+)-T-muurolol synthase
EC 4.2.3.98
Class: Lyases > Carbon-oxygen lyases > Acting on phosphates
Systematic name: (2E,6E)-farnesyl-diphosphate diphosphate-lyase (cyclizing, (+)-T-muurolol-forming)

Reaction
  (2E,6E)-farnesyl diphosphate + H2O = (+)-T-muurolol + diphosphate

Reactions in KEGG
  trans,trans-Farnesyl diphosphate + H2O <=> (+)-T-Muurolol + Diphosphate (R09898)

Substrates
  (2E,6E)-farnesyl diphosphate; H2O

Products
  (+)-T-muurolol; diphosphate

Comment
  The cyclization mechanism involves an intermediate nerolidyl diphosphate leading to a helminthogermacradienyl cation. After a 1,3-hydride shift of the original 1-pro-S hydrogen of farnesyl diphosphate, cyclization and deprotonation result in (+)-T-muurolol.

Orthologs
  (+)-T-muurolol synthase (K21979)

History
  EC 4.2.3.98 created 2012

References
  Hu Y et al. Genome mining in Streptomyces clavuligerus: expression and biochemical characterization of two new cryptic sesquiterpene synthases. Chem Biol 18:32-7 (2011) PMID:21276937
